A compound

Properties:
Sequence: Leu Val The Leu Val Phe Val
Type: Peptide
Organism: Enterococcus faecalis [EFA:EF3331]

Pathways:
Quorum sensing (map02024)

This compound is cCF10.
KEGG compound C21226

Cross-references:
PubChem: 316933507
